MNXR114212: 3,6-anhydro-L-galactonate lyase (ring-opening)

Reaction: 3,6-anhydro-L-galactonate = 2-dehydro-3-deoxy-L-galactonate
Mass and charge balanced.
Compounds:
- 3,6-anhydro-L-galactonate (MNXM145639; chebi:83435), C6H9O6, charge -1, SMILES O=C([O-])[C@@H](O)[C@@H]1OC[C@H](O)[C@H]1O
- 2-dehydro-3-deoxy-L-galactonate (MNXM91910; chebi:75545), C6H9O6, charge -1, SMILES O=C([O-])C(=O)C[C@H](O)[C@@H](O)CO
EC numbers: 5.5.1.25 (3,6-anhydro-L-galactonate cycloisomerase)

The same reaction in each source database:
- KEGG R10900 (3,6-anhydro-L-galactonate lyase (ring-opening)): 3,6-Anhydro-L-galactonate <=> 2-Dehydro-3-deoxy-L-galactonate
- MetaCyc RXN-15893: 3,6-anhydro-L-galactonate => 2-dehydro-3-deoxy-L-galactonate
- Rhea 21512: 3,6-anhydro-L-galactonate = 2-dehydro-3-deoxy-L-galactonate
- ModelSEED rxn48149: 3,6-anhydro-L-galactonate = 2-keto-3-deoxy-L-galactonate
